A biochemical reaction

## Equation
1,2-Bis(3,4-dimethoxyphenyl)propane-1,3-diol + Hydrogen peroxide <=> Veratraldehyde + 1-(3,4-Dimethoxyphenyl)ethane-1,2-diol + H2O

## Compounds
H2O (C00001, H2O)
Hydrogen peroxide (C00027, H2O2)
Veratraldehyde (C02201, C9H10O3)
1,2-Bis(3,4-dimethoxyphenyl)propane-1,3-diol (C04597, C19H24O6)
1-(3,4-Dimethoxyphenyl)ethane-1,2-diol (C16644, C10H14O4)

## Substrate-product pairs
Veratraldehyde / 1,2-Bis(3,4-dimethoxyphenyl)propane-1,3-diol (RC00596)
1,2-Bis(3,4-dimethoxyphenyl)propane-1,3-diol / 1-(3,4-Dimethoxyphenyl)ethane-1,2-diol (RC02122)

This reaction is 1,2-bis(3,4-dimethoxyphenyl)propane-1,3-diol:hydrogen-peroxide oxidoreductase.
KEGG reaction R04461

## Enzymes
lignin peroxidase (EC 1.11.1.14)
